# Ksr1 complex (Ksr1, Mek, 14-3-3), unstimulated
Organism: Mus musculus
Source: CORUM 5.0

Subunits:
1. Ksr1
2. Map2k1
3. Ywhaz